Organism: Bacillus velezensis (strain DSM 23117 / BGSC 10A6 / LMG 26770 / FZB42) (Bacillus amyloliquefaciens subsp. plantarum)

Member: tRNA (guanine-N(7)-)-methyltransferase, gene trmB (RBAM_027010), UniProt A7Z7T3, EC 2.1.1.33
  guanosine(46) in tRNA + S-adenosyl-L-methionine = N(7)-methylguanosine(46) in tRNA + S-adenosyl-L-homocysteine [RHEA:42708]
  Evidence for the pathway: by sequence model

Pathway: N(7)-methylguanine-tRNA biosynthesis (trna modification) in Bacillus velezensis (strain DSM 23117 / BGSC 10A6 / LMG 26770 / FZB42) (Bacillus amyloliquefaciens subsp. plantarum).
